# hsa-miR-920

Organism: Homo sapiens
Source: miRTarBase
Content: experimentally tested microRNA to target interactions; genes are those of the organism named

Weak evidence from HITS-CLIP, PMID 19536157 (2):
NUP98, NPTX2

Weak evidence from HITS-CLIP, PMID 23313552 (5):
- ASXL2 (ASXL transcriptional regulator 2)
- C14orf119 (chromosome 14 open reading frame 119)
- FOLR1 (folate receptor alpha)
- NIF3L1 (NGG1 interacting factor 3 like 1)
- SCD (stearoyl-CoA desaturase)

Weak evidence from HITS-CLIP, PMID 23824327 (15):
PKHD1, ZFAND4, TIMM50, TLN1, NEGR1, NCKIPSD, TNS4, MARCHF6, EXTL3, HIVEP3, TTC9C, PKD1, ANKFY1, PRECSIT, PAQR5

Weak evidence from HITS-CLIP, PMID 24906430 (1):
BICD2

Weak evidence from HITS-CLIP, PMID 28735896 (5):
PPIL6, LHFPL4, LAD1, KCNK5, APOM

Weak evidence from PAR-CLIP, PMID 20371350 (2):
CACNA1C, VAV2

Weak evidence from PAR-CLIP, PMID 21572407 (1):
NUCKS1

Weak evidence from PAR-CLIP, PMID 22012620 (4):
MBOAT2, SELENOS, AP1G1, HMGA1

Weak evidence from PAR-CLIP, PMID 22100165 (2):
TCN2, UBE2D3

Weak evidence from PAR-CLIP, PMID 23592263 (21):
- IL2RB (interleukin 2 receptor subunit beta)
- BAK1 (BCL2 antagonist/killer 1)
- IFNLR1 (interferon lambda receptor 1)
- GLG1 (golgi glycoprotein 1)
- MAT1A (methionine adenosyltransferase 1A)
- AVL9 (AVL9 cell migration associated)
- RASL10B (RAS like family 10 member B)
- MAP3K2 (mitogen-activated protein kinase kinase kinase 2)
- NFASC (neurofascin)
- LIMD1 (LIM domain containing 1)
- EFTUD2 (elongation factor Tu GTP binding domain containing 2)
- HDGF (heparin binding growth factor)
- TBL1XR1 (TBL1X/Y related 1)
- RPL22 (ribosomal protein L22)
- RPRM (reprimo, TP53 dependent G2 arrest mediator homolog)
- SETD1B (SET domain containing 1B, histone lysine methyltransferase)
- MSN (moesin)
- PARD6B (par-6 family cell polarity regulator beta)
- ERC1 (ELKS/RAB6-interacting/CAST family member 1)
- SLC47A1 (solute carrier family 47 member 1)
- TPD52L2 (TPD52 like 2)

Weak evidence from PAR-CLIP, PMID 23708386 (2):
IL5RA, ZNF662

Weak evidence from PAR-CLIP, PMID 24398324 (1):
- E2F6 (E2F transcription factor 6)

Weak evidence from PAR-CLIP, PMID 26701625 (27):
- ABL1 (ABL proto-oncogene 1, non-receptor tyrosine kinase)
- ADGRG1 (adhesion G protein-coupled receptor G1)
- ANKRD52 (ankyrin repeat domain 52)
- ARL8A (ARF like GTPase 8A)
- CAMTA2 (calmodulin binding transcription activator 2)
- CBX6 (chromobox 6)
- CHCHD10 (coiled-coil-helix-coiled-coil-helix domain containing 10)
- CHERP (calcium homeostasis endoplasmic reticulum protein)
- DBNDD1 (dysbindin domain containing 1)
- ELFN2 (extracellular leucine rich repeat and fibronectin type III domain containing 2)
- FIBCD1 (fibrinogen C domain containing 1)
- HOXA7 (homeobox A7)
- HS6ST1 (heparan sulfate 6-O-sulfotransferase 1)
- HSP90AB1 (heat shock protein 90 alpha family class B member 1)
- KMT2D (lysine methyltransferase 2D)
- MAPKAPK2 (MAPK activated protein kinase 2)
- MICOS10-NBL1 (MICOS10-NBL1 readthrough)
- NACC1 (nucleus accumbens associated 1)
- NBL1 (NBL1, DAN family BMP antagonist)
- PTPA (protein phosphatase 2 phosphatase activator)
- PYCR1 (pyrroline-5-carboxylate reductase 1)
- RELA (RELA proto-oncogene, NF-kB subunit)
- RUSF1 (RUS family member 1)
- SMCR8 (SMCR8-C9orf72 complex subunit)
- SPRY4 (sprouty RTK signaling antagonist 4)
- WASF2 (WASP family member 2)
- ZNF469 (zinc finger protein 469)

Weak evidence from PAR-CLIP, PMID 27292025 (3):
GPRC5B, HMGN2, MCFD2
